Tetrahydrofolate interconversion in Geobacillus thermodenitrificans (strain NG80-2)

Class: One-carbon metabolism

Member: Bifunctional protein FolD, gene folD (GTNG_2327), UniProt A4IQS0, EC 1.5.1.5, 3.5.4.9
  (6R)-5,10-methylene-5,6,7,8-tetrahydrofolate + NADP(+) = (6R)-5,10-methenyltetrahydrofolate + NADPH [RHEA:22812]
  (6R)-5,10-methenyltetrahydrofolate + H2O = (6R)-10-formyltetrahydrofolate + H(+) [RHEA:23700]
  Function: Catalyzes the oxidation of 5,10-methylenetetrahydrofolate to 5,10-methenyltetrahydrofolate and then the hydrolysis of 5,10-methenyltetrahydrofolate to 10-formyltetrahydrofolate.
  Evidence for the pathway: by sequence model
Member: Serine hydroxymethyltransferase, gene glyA (GTNG_3314), UniProt A4ITJ9, EC 2.1.2.1
  (6R)-5,10-methylene-5,6,7,8-tetrahydrofolate + glycine + H2O = (6S)-5,6,7,8-tetrahydrofolate + L-serine [RHEA:15481]
  Cofactors: pyridoxal 5'-phosphate
  Location: Cytoplasm
  Function: Catalyzes the reversible interconversion of serine and glycine with tetrahydrofolate (THF) serving as the one-carbon carrier. This reaction serves as the major source of one-carbon groups required for the biosynthesis of purines, thymidylate, methionine, and other important biomolecules. Also exhibits THF-independent aldolase activity toward beta-hydroxyamino acids, producing glycine and aldehydes, via a retro-aldol mechanism.
  Evidence for the pathway: by sequence model
